MNXR137680: nitrate reductase

Reaction: nitrite [side 1] + menaquinone-7 [side 2] + H2O [side 1] = nitrate [side 1] + menaquinol-7 [side 2]
Not balanced or not checked. Transport between compartments.
Compounds:
- nitrite (MNXM107; chebi:16301), NO2, charge -1, SMILES O=N[O-]
- menaquinone-7 (MNXM12236; chebi:44245), C46H64O2, charge 0, SMILES CC(C)=CCC/C(C)=C/CC/C(C)=C/CC/C(C)=C/CC/C(C)=C/CC/C(C)=C/CC/C(C)=C/CC1=C(C)C(=O)C2=CC=CC=C2C1=O
- H2O (WATER; mnx:WATER), H2O, charge 0, SMILES [H]O[H]
- nitrate (MNXM732398; chebi:17632), NO3, charge -1, SMILES O=[N+]([O-])[O-]
- menaquinol-7 (named as in the source reaction)
EC numbers: 1.7.99.4 (Transferred entry: 1.7.1.1, 1.7.1.2, 1.7.1.3, 1.7.5.1, 1.7.7.2 and 1.9.6.1)

The same reaction in each source database:
- ModelSEED rxn13732 (nitrate reductase; NTR4): H+ [inside] + Nitrate [inside] + mql7 [outside] = H2O [inside] + Nitrite [inside] + Menaquinone 7 [outside]
